MYC protein and its signaling pathway
Transcription Factors in Prostate Cancer: Insights for Disease Development and Diagnostic and Therapeutic Approaches. Karla C. S. Silva, et al. Genes (Basel). 2024 Apr;15(4). PMC11050257, F5

Schematic representation of MYC protein and its signaling pathway. (A) The protein structure of MYC includes a transcriptional activation domain, nuclear localization signal (NLS), and DNA binding/MAX dimerization domain. (B) Transcriptional activation of MYC expression. MYC transcription is regulated by the receptor signal transduction pathways, including the TGFβ, TCR, RTK, and WNT pathway. (C) Regulation of transcription by MYC. MYC binds with Max and binds to the target DNA sequences or E-boxes (with the sequence 5′-CANNTG-3′), thereby controlling the transcription of genes associated with cell growth and proliferation

Automatic matches of the figure's words to Homo sapiens gene names (unchecked): MYC, MAX, GSK3B, APC
